MOB3B
Organism: Homo sapiens
Identifier: Q86TA1
Protein name: MOB kinase activator 3B

Regulation collected from pathway and interaction resources:
- MYC (Myc proto-oncogene protein) inhibits MOB3B [SPIKE; PMID 17093053]
- hsa-miR-495-3p targets the mRNA of MOB3B [miRTarBase; PMID 33087165]
- Binding partners, no direction known: MAPK14 [SPIKE; PMID 20936779]; NT5C2 [HPRD, IntAct, SPIKE; PMID 16189514, 19060904]

Intercellular roles and location: intracellular